ArgR regulon
Serratia proteamaculans 568, RegPrecise 3

Biological process: Arginine biosynthesis; Arginine degradation
Effector: Arginine
Regulator family: ArgR
Regulator locus tag: Spro_0468
Regulog: ArgR - Enterobacteriales
Regulator type: Transcription factor
Regulation mode: repressor
Size: 21 genes in 11 operons
Method: comparative genomics reconstruction; positions are relative to the first gene's start codon

Regulated operons:
Operon carA-carB
  Sites: TCTGAATTAATATGCAAA at -49 (score 5.1); TGTGATTGATTATTCCTT at -28 (score 3.8)
  carA (Spro_0713): carbamoyl-phosphate synthase small subunit
  carB (Spro_0714): carbamoyl-phosphate synthase large subunit
Operon argF
  Sites: ATTGAATATTCATACATA at -62 (score 4.8); AGTGAATTTAAATTCAAT at -41 (score 5.5)
  argF (Spro_0554): ornithine carbamoyltransferase
Operon argR
  Sites: ATTGCATAAAAATTCATT at -64 (score 5.4); AATTCATTTATATGCATA at -54 (score 4.5)
  argR (Spro_0468): arginine repressor
Operon gltB-gltD
  Sites: ATTCATTATAAATGCAAA at -586 (score 4.4); AATGCAAATAAAATCACT at -576 (score 4.4)
  gltB (Spro_4344): glutamate synthase, large subunit
  gltD (Spro_4345): glutamate synthase, small subunit
Operon argE
  Sites: ATTGTATTTTTATTCACA at -70 (score 5.1); AATGCATGAATATTGATA at -49 (score 4.2)
  argE (Spro_4782): acetylornithine deacetylase
Operon ECA3537-ECA3538-ECA3539
  Sites: GTTGTATTTTTATTCATT at -89 (score 4.8); AATGAATAACTTTTAATT at -31 (score 3.9)
  ECA3537 (Spro_0824): amino acid-binding protein
  ECA3538 (Spro_0823): polar amino acid ABC transporter, inner membrane subunit
  ECA3539 (Spro_0822): amino acid ABC transporter, ATP-binding protein
Operon argD
  Sites: ATTGGTTTTTTATGCATA at -84 (score 4.3); TGTGATTATATTTTCACT at -63 (score 4.4)
  argD (Spro_4582): acetylornithine/succinyldiaminopimelate aminotransferase
Operon artJ
  Sites: AACAAATTTTTAATCATT at -151 (score 3.9); ATTGCATATTAATTCATT at -130 (score 5.4)
  artJ (Spro_1652): arginine ABC transporter, substrate-binding protein
Operon artP-artI-artQ-artM
  Sites: AATAAATTTTAACGCACA at -83 (score 3.8); ATTGCATAAGTATTCTGT at -62 (score 4.5); CATCAATATCTATTCAAT at -26 (score 4)
  artP (Spro_1656): arginine ABC transporter, ATP-binding protein
  artI (Spro_1655): arginine ABC transporter, substrate-binding protein
  artQ (Spro_1654): arginine ABC transporter, permease protein
  artM (Spro_1653): arginine ABC transporter, permease protein
Operon argC-argB-argG-argH
  Sites: TATCAATATTCATGCATT at -185 (score 4.2); TGTGAATAAAAATACAAT at -164 (score 5.1)
  argC (Spro_4781): N-acetyl-gamma-glutamyl-phosphate reductase
  argB (Spro_4780): acetylglutamate kinase
  argG (Spro_4779): argininosuccinate synthase
  argH (Spro_4778): hypothetical protein
Operon argA
  Sites: AAAGAATAAAAATACAAA at -51 (score 4.8); ATCGTATAAATATGCAAA at -30 (score 4.8)
  argA (Spro_3812): N-alpha-acetylglutamate synthase
